stress-induced protein 1
KEGG ortholog K19769
Symbol: SIP1

Pathways
Longevity regulating pathway - worm (map04212)
Longevity regulating pathway - multiple species (map04213)

Genes in model organisms
Caenorhabditis elegans (nematode): sip-1

References
Yang P et al. A C-terminal truncated mutation of spr-3 gene extends lifespan in Caenorhabditis elegans. Acta Biochim Biophys Sin (Shanghai) 45:540-8 (2013) PMID:23692984
